Dzip1l (MGI:MGI:1919757)
Organism: Mus musculus
Type: Gene Ontology causal activity model

Annotated activities:
- Dzip1l acts causally upstream of or within cilium assembly (occurs in ciliary tip) [PMID 29487109]
- Dzip1l acts causally upstream of or within cilium assembly [PMID 29487109]
- Dzip1l acts causally upstream of or within ciliary transition zone assembly [PMID 29487109]
- Dzip1l acts causally upstream of or within protein localization to cilium (input Smo) [PMID 29487109]
- Dzip1l acts causally upstream of or within protein localization to organelle (occurs in centriole; input Cby1) [PMID 29487109]
- Dzip1l acts causally upstream of or within protein localization to cilium (input Gli2) [PMID 29487109]
- Dzip1l acts causally upstream of or within cilium assembly (occurs in limb bud; occurs in mesenchymal stem cell) [PMID 29487109]
- Dzip1l acts causally upstream of or within cilium assembly (occurs in neuroepithelial stem cell; occurs in neural tube) [PMID 29487109]
- Dzip1l acts causally upstream of or within protein localization to organelle (occurs in centriole; input Rpgrip1l) [PMID 29487109]
- Dzip1l acts causally upstream of or within neural tube patterning [PMID 29487109]
- Dzip1l acts causally upstream of or within floor plate development [PMID 29487109]
- Dzip1l acts causally upstream of or within protein localization to cilium (input Gli3) [PMID 29487109]
- Dzip1l acts causally upstream of or within smoothened signaling pathway [PMID 29487109]
- Dzip1l has protein binding; input Cby1 [PMID 29487109]
- Dzip1l has protein binding; input Dzip1 [PMID 29487109]
Other statements:
- Dzip1l (located in axoneme) [PMID 29487109]
- Dzip1l (located in centriole) [PMID 29487109]
- Dzip1l (located in ciliary basal body) [PMID 29487109]